Candidate Homo sapiens genes, from OCR of the figure and alias matching: ZEB1, BMI1, NANOG, KLF4

Caption: Schematic model indicating proposed mechanisms by which mutant p53 GOF induces EMT. Mutant p53 GOF induces EMT, through direct transrepression of miR-130b, an inhibitor of ZEB1, and subsequent activation of ZEB1-dependent signaling pathway.
Paper: Mutant p53 gain-of-function induces epithelial–mesenchymal transition through modulation of the miR-130b–ZEB1 axis. P Dong, et al. Oncogene. 2013 Jul 4;32(27):3286-3295. PMC3705163, F8
Pathway figure: Schematic model indicating proposed mechanisms by which mutant p53 GOF induces EMT
